SSK2 (SGD:S000005314)
Organism: Saccharomyces cerevisiae S288C
Type: Gene Ontology causal activity model

Annotated activities:
- SSK2 has MAP kinase kinase kinase activity; input PBS2 [PMID 9482735]
- SSK2 has MAP kinase kinase kinase activity; input SSK2; part of cellular hyperosmotic response [PMID 9482735]
- SSK2 has actin binding; part of cellular hyperosmotic response [PMID 12181352]
- SSK2 acts in p38MAPK cascade [PMID 9742096]
- SSK2 acts in regulation of actin cytoskeleton organization (part of cellular hyperosmotic response) [PMID 12181352]
- SSK2 acts in osmosensory signaling via phosphorelay pathway [PMID 9482735]
Other statements:
- SSK2 (located in cell cortex) [PMID 12181352]
- SSK2 (located in cellular bud neck) [PMID 12181352]
- SSK2 (located in cellular bud tip) [PMID 12857882]
- SSK2 (located in cytosol) [PMID 12181352]
- SSK2 (located in incipient cellular bud site) [PMID 12857882]